Reaction: alpha-D-galactose 6-phosphate (MNXM1103987) [side 1] + pyruvate (MNXM23) [side 1] = D-Galactose (MNXM1364488) [side 2] + 2 H(+) (MNXM1) [side 1] + phosphoenolpyruvate (MNXM73) [side 1]
Mass and charge balanced. Transport between compartments.
Compounds:
- alpha-D-galactose 6-phosphate (MNXM1103987; chebi:47944), C6H13O9P, charge 0, SMILES O=P(O)(O)OC[C@H]1O[C@H](O)[C@H](O)[C@@H](O)[C@H]1O
- pyruvate (MNXM23; chebi:15361), C3H3O3, charge -1, SMILES CC(=O)C(=O)[O-]
- D-Galactose (MNXM1364488; biggM:gal), C6H12O6, charge 0, SMILES OC[C@H]1O[C@H](O)[C@H](O)[C@@H](O)[C@H]1O
- H(+) (MNXM1; mnx:PROTON), H, charge 1, SMILES [H+]
- phosphoenolpyruvate (MNXM73; chebi:58702), C3H2O6P, charge -3, SMILES C=C(OP(=O)([O-])[O-])C(=O)[O-]

The same reaction in each source database:
- BiGG: Pyruvate [cytosol] + D-Galactose 6-phosphate [cytosol] = Phosphoenolpyruvate [cytosol] + D-Galactose [extracellular]

Names: Galactose transport via PTS

Source identifiers: BiGG GALpts
MetaNetX MNXR157517
